GPS2 (G protein pathway suppressor 2)
Signalling relations curated in SPIKE. Organism: Homo sapiens.

- Member of: SMRT-HDAC3 (complex); NCOR-HDAC3 (complex)
- Interacts with: GOLGA2 (IP) [PMID 16169070]; DBNL (IP) [PMID 17353931]; CCNA1 (IP) [PMID 16189514]; SPDL1 (Y2H) [PMID 16169070, 17145710]; MAP3K7CL (IP) [PMID 16189514]; PBK (IP) [PMID 16169070]; ATF4 (IP) [PMID 16189514]; TP53 (IP) [PMID 16713569]; SETDB1 (IP) [PMID 16169070]; CHD3 (IP) [PMID 16169070]; SNORD12C (IP) [PMID 9372953]